Pathway figure: Genetics Meets Metabolomics: A Genome-Wide Association Study of Metabolite Profiles in Human Serum
Paper: Genetics Meets Metabolomics: A Genome-Wide Association Study of Metabolite Profiles in Human Serum. Christian Gieger, et al. PLoS Genet. 2008 Nov;4(11):e1000282. PMC2581785, Figure 1
Text mining of the figure suggests these Homo sapiens genes: PC, FADS1, CAD, LIPC

Caption: We show that new information on the functional basis of the observed associations can be inferred from the biochemical properties of the affected metabolites. Moreover, both genes were previously reported to be associated with common clinical phenotypes, FADS1 in an extent which would not attract immediate attention for follow-up in a genome-wide context. Since several genes and pathways are involved in the development of a clinical endpoint, the IP focuses on one pathway (e.g., cholesterol or a given metabotype) which is already known to be involved in the clinical endpoint (e.g. coronary artery disease (CAD)). It is much easier to identify the genes which are associated with the IP since the associations of genetic variation with the IP is much stronger than with the clinical endpoint. Environmental factors interact at different levels with the IPs and thereby add to the variability in the system. The closer the IP is related to the genetic polymorphism, the stronger the association is expected to be. In our case the association reflects enzymatic activity of FADS1 and LIPC which results in very strong effect sizes of the genetically determined metabotype.
